Kinetic measurements of one enzymatic reaction
Saccharomonospora viridis: poly(ethylene terephthalate) hydrolase (EC 3.1.1.101), Cut190 (W0TJ64). Source: Enzymatic hydrolysis of PET: functional roles of three Ca2+ ions bound to a cutinase-like enzyme, Cut190*, and its engineering for improved activity (PMID 30250976).
  forward direction; activated by Ca2+
  values for mutant S226P/R228S/Q138/D250C-E296C, pH 8.5, 65.0 °C: Km(Poly(ethylene terephthalate)) 0.0057 M, kcat(Poly(ethylene terephthalate)) 1.6 s^-1, kcat/Km(Poly(ethylene terephthalate)) 279 M^-1 s^-1
Thermobifida fusca: poly(ethylene terephthalate) hydrolase (EC 3.1.1.101), cut2 (E5BBQ3).
  forward direction
  forward direction; inhibited by Bis(2-hydroxyethyl) terephthalate
Thermobifida fusca: poly(ethylene terephthalate) hydrolase (EC 3.1.1.101), cut2 (E5BBQ3).
  forward direction
Thermobifida fusca: poly(ethylene terephthalate) hydrolase (EC 3.1.1.101), cut2 (E5BBQ3). Source: Engineered bacterial polyester hydrolases efficiently degrade polyethylene terephthalate due to relieved product inhibition (PMID 26804057).
  forward direction
Thermomonospora curvata: poly(ethylene terephthalate) hydrolase (EC 3.1.1.101), Tcur_0390 (D1A2H1). Source: Functional characterization and structural modeling of synthetic polyester-degrading hydrolases from Thermomonospora curvata (PMID 25405080).
  forward direction
Thermomonospora curvata: poly(ethylene terephthalate) hydrolase (EC 3.1.1.101), Tcur_1278 (D1A9G5). Source: Functional characterization and structural modeling of synthetic polyester-degrading hydrolases from Thermomonospora curvata (PMID 25405080).
  forward direction

Reaction: H2O + Poly(ethylene terephthalate) <-> Poly(ethylene terephthalate) + Mono(2-hydroxyethyl) terephthalate (SABIO-RK)